MNXR116969: enoyl-[acyl-carrier-protein] reductase (NADH)

Reaction: NADH + H(+) + a (2E)-enoylglutaryl-[acp] methyl ester = a glutaryl-[acp] methyl ester + NAD(+)
Mass and charge balanced.
Compounds:
- NADH (MNXM10; chebi:57945), C21H27N7O14P2, charge -2, SMILES NC(=O)C1=CN([C@@H]2O[C@H](COP(=O)([O-])OP(=O)([O-])OC[C@H]3O[C@@H](N4C=NC5=C4N=CN=C5N)[C@H](O)[C@@H]3O)[C@@H](O)[C@H]2O)C=CC1
- H(+) (MNXM1; mnx:PROTON), H, charge 1, SMILES [H+]
- a (2E)-enoylglutaryl-[acp] methyl ester (MNXM727019; metacycM:Enoylglutaryl-ACP-methyl-esters), C20H31N3O11PS*2, charge -1, SMILES [*]N[C@@H](COP(=O)([O-])OCC(C)(C)[C@@H](O)C(=O)NCCC(=O)NCCSC(=O)/C=C/CC(=O)OC)C([*])=O
- a glutaryl-[acp] methyl ester (MNXM727159; metacycM:Glutaryl-ACP-methyl-esters), C20H33N3O11PS*2, charge -1, SMILES [*]N[C@@H](COP(=O)([O-])OCC(C)(C)[C@@H](O)C(=O)NCCC(=O)NCCSC(=O)CCCC(=O)OC)C([*])=O
- NAD(+) (MNXM8; chebi:57540), C21H26N7O14P2, charge -1, SMILES NC(=O)C1=CC=C[N+]([C@@H]2O[C@H](COP(=O)([O-])OP(=O)([O-])OC[C@H]3O[C@@H](N4C=NC5=C4N=CN=C5N)[C@H](O)[C@@H]3O)[C@@H](O)[C@H]2O)=C1
EC numbers: 1.3.1.9 (enoyl-[acyl-carrier-protein] reductase (NADH))

The same reaction in each source database:
- MetaCyc RXN-11478: a glutaryl-[acp] methyl ester + NAD+ <= a (2E)-enoylglutaryl-[acp] methyl ester + NADH + H+
- ModelSEED rxn46124: NAD + Glutaryl-ACP-methyl-esters = NADH + H+ + Enoylglutaryl-ACP-methyl-esters
